A biochemical reaction

Equation
D-myo-Inositol 1,3-bisphosphate + H2O <=> Inositol 1-phosphate + Orthophosphate

Compounds
* H2O (C00001, H2O)
* Orthophosphate (C00009, H3PO4)
* Inositol 1-phosphate (C01177, C6H13O9P)
* D-myo-Inositol 1,3-bisphosphate (C04062, C6H14O12P2)

Substrate-product pairs
* Inositol 1-phosphate / D-myo-Inositol 1,3-bisphosphate (RC00078)

Pathways
* Inositol phosphate metabolism (map00562)
* Metabolic pathways (map01100)

This reaction is D-myo-inositol-1,3-bisphosphate 3-phosphohydrolase.
KEGG reaction R03330

Enzymes
* phosphatidylinositol-3-phosphatase (EC 3.1.3.64)

Orthologs
* myotubularin (MTM1, K01108): human MTM1
